Tumour Derived Extracellular Vesicles: Challenging Target to Blunt Tumour Immune Evasion
Tumour Derived Extracellular Vesicles: Challenging Target to Blunt Tumour Immune Evasion. Tatiana Lopatina, et al. Cancers (Basel). 2022 Aug;14(16):4020. PMC9406972, F2

TEV as immunosuppressive shuttles. TEV from tumour cells carry various immune checkpoint molecules, which impair the antitumour immune response. In particular, activated T-cell producing IFNγ and TNFα enhance PD-L1 expression in tumour cells, which in turn secrete TEV expressing PD-L1, which interacting with PD-1, interferes with effector T-cell activity and drives Treg expansion. As PD-1, CTLA4 after binding to TEV expressing CD80/CD86 suppresses the immune response and T-cell-mediated cytotoxic activity. On the other hand, TEV carrying CTLA4 boost CD80/CD86 scavenging and induce proliferation of targeted tumour cells. Moreover, TIM-3+ TEV are uptaken by TAM and induce M2 polarisation. Similarly, CD73+ TEV upregulate the expression of immunosuppressive factors in TAM by activating the NF-κB pathway. Furthermore, FasL and TRAIL TEV content has immunosuppressive factors, by binding receptors Fas and TRAIL-R1/2, respectively, to immune cells, thereby promoting target cell apoptosis. In addition, FasL interaction with c-FLIP expressed by tumour cells promotes tumour invasiveness and metastasis formation. The so-called “Protein corona” describes the presence of TEV membrane proteins artificially linked to the membrane of TEV or naturally linked to their receptors. IL-10 and TGFβ expressed by TEV boost the immune suppression. https://smart.servier.com (access on 15 August 2022).

Candidate Homo sapiens genes, from OCR of the figure and alias matching: TAM, APC, CTLA4, FAS, CD86, CD80, IFNG, IL10RA, IL10RB
